N-Acetyl-D-galactosamine 1-phosphate (cpd15390) in ModelSEED biochemistry

formula C8H14NO9P, charge -2, mass 300.0; SMILES CC(=O)N[C@H]1[C@@H](OP(=O)([O-])[O-])O[C@H](CO)[C@H](O)[C@@H]1O; InChIKey FZLJPEPAYPUMMR-JAJWTYFOSA-L

Synonyms: 2-acetamido-2-deoxy-1-O-phosphonato-alpha-D-galactopyranose; 2-acetamido-2-deoxy-alpha-D-galactopyranose 1-phosphate; N-Acetyl-alpha-D-galactosamine 1-phosphate; N-acetyl-D-galactosamine 1-phosphate(2-); N-acetyl-alpha-D-galactosamine 1-phosphate; N-acetyl-alpha-D-galactosamine 1-phosphate dianion

KEGG C18060; MetaCyc CPD-7246; ChEBI 61970; BiGG acgal1p

Formed in:
- N-Acetyl-D-galactosamine 1-phosphate [inside] <=> N-Acetyl-D-galactosamine 1-phosphate [outside] (rxn08036)
- H2O + UDP-N-acetyl-D-galactosamine => 2 H+ + UMP + N-Acetyl-D-galactosamine 1-phosphate (rxn09340, EC 3.6.1.45)
- ATP + N-Acetyl-beta-D-galactosamine <=> ADP + H+ + N-Acetyl-D-galactosamine 1-phosphate (rxn15881, EC 2.7.1.157)
- H2O [inside] + ATP [inside] + N-Acetyl-D-galactosamine 1-phosphate [outside] => ADP [inside] + Phosphate [inside] + H+ [inside] + N-Acetyl-D-galactosamine 1-phosphate [inside] (rxn18423, EC 3.6.3.17)
- ATP + N-Acetyl-D-chondrosamine <=> ADP + H+ + N-Acetyl-D-galactosamine 1-phosphate (rxn39925)
- ATP + N-acetyl-D-galactosamine <=> ADP + H+ + N-Acetyl-D-galactosamine 1-phosphate (rxn46837, EC 2.7.1.157)
- Acetyl-CoA + D-Galactosamine 1-phosphate <=> CoA + H+ + N-Acetyl-D-galactosamine 1-phosphate (rxn48429, EC 2.3.1.de)
- H2O + UDP-GalNAc => 2 H+ + UMP + N-Acetyl-D-galactosamine 1-phosphate (rxn49912)
Consumed in:
- H2O + N-Acetyl-D-galactosamine 1-phosphate => Phosphate + N-Acetyl-D-chondrosamine (rxn08035, EC 3.1.3.10)
- UTP + H+ + N-Acetyl-D-galactosamine 1-phosphate <=> PPi + UDP-N-acetyl-D-galactosamine (rxn17713, EC 2.7.7.64, 2.7.7.83)
- UTP + H+ + N-Acetyl-D-galactosamine 1-phosphate <=> PPi + UDP-GalNAc (rxn40781, EC 2.7.7.83)